A human disease entry

Pathogens:
- Escherichia coli (UPEC)
- pore-forming toxin

Name of this disease: Uropathogenic Escherichia coli (UPEC) infection
KEGG disease H00279
Category: Bacterial infectious disease

Uropathogenic Escherichia coli (UPEC) infection is a prevalent infectious disease with potentially severe complications. UPEC, the most common etiological agent of community-acquired urinary tract infections (UTIs), accounts for >80% of UTI infections worldwide. Once inside the urinary tract, UPEC preferentially colonizes the bladder and causes cystitis, but can also ascend through the ureters into the kidneys, causing pyelonephritis.

Classification:
- Human diseases in ICD-11 classification > 16 Diseases of the genitourinary system > Diseases of the urinary system > Certain specified diseases of urinary system > GC08  Urinary tract infection, site not specified
- Genome-based classification of infectious diseases > Bacterial infections > Infections caused by enterobacteria

Cross-references:
- ICD-11: GC08.0
- MeSH: D004927

References:
- Matsumoto T. [Virulence factors and host responses in urinary tract infections]. J UOEH 20:45-60 (1998) PMID:9551528
- Mehnert-Kay SA. Diagnosis and management of uncomplicated urinary tract infections. Am Fam Physician 72:451-6 (2005) PMID:16100859 [drug]
- Svanborg C et al. Uropathogenic Escherichia coli as a model of host-parasite interaction. Curr Opin Microbiol 9:33-9 (2006) doi:10.1016/j.mib.2005.12.012
- Yamamoto S. Molecular epidemiology of uropathogenic Escherichia coli. J Infect Chemother 13:68-73 (2007) doi:10.1007/s10156-007-0506-y
- Wiles TJ et al. Origins and virulence mechanisms of uropathogenic Escherichia coli. Exp Mol Pathol 85:11-9 (2008) doi:10.1016/j.yexmp.2008.03.007
- Dhakal BK et al. Mechanisms and consequences of bladder cell invasion by uropathogenic Escherichia coli. Eur J Clin Invest 38 Suppl 2:2-11 (2008) doi:10.1111/j.1365-2362.2008.01986.x
